KEGG map of the Jak-STAT signalling pathway
Leptin and fractalkine: novel subcutaneous cytokines in burn injury. Dominic Friston, et al. Dis Model Mech. 2020 Apr 1;13(4):dmm042713. PMC7197715, F3

KEGG map of the Jak-STAT signalling pathway. Of the 110 genes annotated to this KEGG pathway, 27 were differentially expressed between burn and control microdialysis site RNA. Differentially expressed genes are labelled green for downregulation and red for upregulation.
